L-proline biosynthesis in Trichormus variabilis (strain ATCC 29413 / PCC 7937) (Anabaena variabilis)

Class: Amino-acid biosynthesis

Sub-pathway: L-glutamate 5-semialdehyde from L-glutamate
Step 1 of 2: Glutamate 5-kinase, gene proB (Ava_3807), UniProt Q3M6H4, EC 2.7.2.11
  L-glutamate + ATP = L-glutamyl 5-phosphate + ADP [RHEA:14877]
  Location: Cytoplasm
  Evidence for the pathway: by sequence model
Step 2 of 2: Gamma-glutamyl phosphate reductase, gene proA (Ava_0057), UniProt Q3MH53, EC 1.2.1.41
  L-glutamate 5-semialdehyde + phosphate + NADP(+) = L-glutamyl 5-phosphate + NADPH + H(+) [RHEA:19541]
  Location: Cytoplasm
  Function: Catalyzes the NADPH-dependent reduction of L-glutamate 5-phosphate into L-glutamate 5-semialdehyde and phosphate. The product spontaneously undergoes cyclization to form 1-pyrroline-5-carboxylate.
  Evidence for the pathway: by sequence model
